Organism: Photorhabdus laumondii subsp. laumondii (strain DSM 15139 / CIP 105565 / TT01) (Photorhabdus luminescens subsp. laumondii)

Sub-pathway: sulfite from sulfate
Step 1 of 3: Sulfate adenylyltransferase subunit 2, gene cysD (plu0709), UniProt Q7N8L1, EC 2.7.7.4
  sulfate + ATP + H(+) = adenosine 5'-phosphosulfate + diphosphate [RHEA:18133]
  Function: With CysN forms the ATP sulfurylase (ATPS) that catalyzes the adenylation of sulfate producing adenosine 5'-phosphosulfate (APS) and diphosphate, the first enzymatic step in sulfur assimilation pathway. APS synthesis involves the formation of a high-energy phosphoric-sulfuric acid anhydride bond driven by GTP hydrolysis by CysN coupled to ATP hydrolysis by CysD.
  Evidence for the pathway: by sequence model
Step 1 of 3: Sulfate adenylyltransferase subunit 1, gene cysN (plu0710), UniProt Q7N8L0, EC 2.7.7.4
  sulfate + ATP + H(+) = adenosine 5'-phosphosulfate + diphosphate [RHEA:18133]
  Function: With CysD forms the ATP sulfurylase (ATPS) that catalyzes the adenylation of sulfate producing adenosine 5'-phosphosulfate (APS) and diphosphate, the first enzymatic step in sulfur assimilation pathway. APS synthesis involves the formation of a high-energy phosphoric-sulfuric acid anhydride bond driven by GTP hydrolysis by CysN coupled to ATP hydrolysis by CysD.
  Evidence for the pathway: by sequence model
Step 3 of 3: Phosphoadenosine 5'-phosphosulfate reductase, gene cysH (plu0705), UniProt Q7MB85, EC 1.8.4.8
  [thioredoxin]-disulfide + sulfite + adenosine 3',5'-bisphosphate + 2 H(+) = [thioredoxin]-dithiol + 3'-phosphoadenylyl sulfate [RHEA:11724]
  Location: Cytoplasm
  Function: Catalyzes the formation of sulfite from phosphoadenosine 5'-phosphosulfate (PAPS) using thioredoxin as an electron donor.
  Evidence for the pathway: by sequence model

Sub-pathway: hydrogen sulfide from sulfite (NADPH route)
Step 1 of 1: Sulfite reductase [NADPH] hemoprotein beta-component, gene cysI (plu0704), UniProt Q7N8L5, EC 1.8.1.2
  hydrogen sulfide + 3 NADP(+) + 3 H2O = sulfite + 3 NADPH + 4 H(+) [RHEA:13801]
  Cofactors: siroheme, [4Fe-4S] cluster
  Function: Component of the sulfite reductase complex that catalyzes the 6-electron reduction of sulfite to sulfide. This is one of several activities required for the biosynthesis of L-cysteine from sulfate.
  Evidence for the pathway: by sequence model
Step 1 of 1: Sulfite reductase [NADPH] flavoprotein alpha-component, gene cysJ (plu0703), UniProt Q7N8L6, EC 1.8.1.2
  hydrogen sulfide + 3 NADP(+) + 3 H2O = sulfite + 3 NADPH + 4 H(+) [RHEA:13801]
  Cofactors: FAD, FMN
  Evidence for the pathway: by sequence model

Pathway: hydrogen sulfide biosynthesis (sulfur metabolism) in Photorhabdus laumondii subsp. laumondii (strain DSM 15139 / CIP 105565 / TT01) (Photorhabdus luminescens subsp. laumondii).
